Curated chemical-gene interactions, Comparative Toxicogenomics Database
Organism: Homo sapiens

The compound results in increased activity of protein:
- ADRB2 (PMID 34601065)

The compound results in decreased activity of protein:
- KCNH2 (PMID 28551711)

Interactions in context:
- the compound binds to and results in increased activity of ESR1 protein (PMID 24928891)

Effects on cell and tissue processes:
- [the compound results in increased activity of ADRB2 protein] which results in increased positive regulation of CREB transcription factor activity, in HEK293 Cells (PMID 34601065)
- the compound affects regulation of intracellular estrogen receptor signaling pathway (PMID 24928891)

Compound: ractopamine (MeSH C060897)
